MNXR134865: 8-methyl-3-oxo-decanoyl-ACP:NADP+ oxidoreductase

Reaction: 8-methyl-3-hydroxy-decanoyl-ACP (MNXM10446) + NADP(+) (MNXM5) = 8-methyl-3-oxo-decanoyl-ACP (MNXM10448) + NADPH (MNXM738702)
Not balanced or not checked.
Compounds:
- 8-methyl-3-hydroxy-decanoyl-ACP (MNXM10446; seedM:cpd11505)
- NADP(+) (MNXM5; chebi:58349), C21H25N7O17P3, charge -3, SMILES NC(=O)C1=CC=C[N+]([C@@H]2O[C@H](COP(=O)([O-])OP(=O)([O-])OC[C@H]3O[C@@H](N4C=NC5=C4N=CN=C5N)[C@H](OP(=O)([O-])[O-])[C@@H]3O)[C@@H](O)[C@H]2O)=C1
- 8-methyl-3-oxo-decanoyl-ACP (MNXM10448; seedM:cpd11504)
- NADPH (MNXM738702; chebi:57783), C21H26N7O17P3, charge -4, SMILES NC(=O)C1=CN([C@@H]2O[C@H](COP(=O)([O-])OP(=O)([O-])OC[C@H]3O[C@@H](N4C=NC5=C4N=CN=C5N)[C@H](OP(=O)([O-])[O-])[C@@H]3O)[C@@H](O)[C@H]2O)C=CC1
EC numbers: 1.1.1.0

The same reaction in each source database:
- ModelSEED rxn05368 (8-methyl-3-oxo-decanoyl-ACP:NADP+ oxidoreductase): NADPH + H+ + 8-methyl-3-oxo-decanoyl-ACP = NADP + 8-methyl-3-hydroxy-decanoyl-ACP
